MNXR203425: reaction in the MetaNetX namespace

Reaction: 20-methylheneicosan-1-ol + 2 NADP(+) + CoA = 2 H(+) + 2 NADPH + 20-methylheneicosanoyl-CoA
Mass and charge balanced.
Compounds:
- 20-methylheneicosan-1-ol (MNXM150661; chebi:84915), C22H46O, charge 0, SMILES CC(C)CCCCCCCCCCCCCCCCCCCO
- NADP(+) (MNXM5; chebi:58349), C21H25N7O17P3, charge -3, SMILES NC(=O)C1=CC=C[N+]([C@@H]2O[C@H](COP(=O)([O-])OP(=O)([O-])OC[C@H]3O[C@@H](N4C=NC5=C4N=CN=C5N)[C@H](OP(=O)([O-])[O-])[C@@H]3O)[C@@H](O)[C@H]2O)=C1
- CoA (MNXM727276; chebi:57287), C21H32N7O16P3S, charge -4, SMILES CC(C)(COP(=O)([O-])OP(=O)([O-])OC[C@H]1O[C@@H](N2C=NC3=C2N=CN=C3N)[C@H](O)[C@@H]1OP(=O)([O-])[O-])[C@@H](O)C(=O)NCCC(=O)NCCS
- H(+) (MNXM1; mnx:PROTON), H, charge 1, SMILES [H+]
- NADPH (MNXM738702; chebi:57783), C21H26N7O17P3, charge -4, SMILES NC(=O)C1=CN([C@@H]2O[C@H](COP(=O)([O-])OP(=O)([O-])OC[C@H]3O[C@@H](N4C=NC5=C4N=CN=C5N)[C@H](OP(=O)([O-])[O-])[C@@H]3O)[C@@H](O)[C@H]2O)C=CC1
- 20-methylheneicosanoyl-CoA (MNXM794487; chebi:232000), C43H74N7O17P3S, charge -4, SMILES CC(C)CCCCCCCCCCCCCCCCCCC(=O)SCCNC(=O)CCNC(=O)[C@H](O)C(C)(C)COP(=O)([O-])OP(=O)([O-])OC[C@H]1O[C@@H](N2C=NC3=C2N=CN=C3N)[C@H](O)[C@@H]1OP(=O)([O-])[O-]

The same reaction in each source database:
- Rhea 81771: 20-methylheneicosanoyl-CoA + 2 NADPH + 2 H(+) = 20-methylheneicosan-1-ol + 2 NADP(+) + CoA
